Text mining of the figure suggests these Homo sapiens genes: LYST, GSTO1, GSTO2, GSTA5, GSTA1, GSTA2, GSTA3, GSTA4, GSTM1, GSTM2, GSTM3, GSTM4, GSTM5, GSTP1, GSTT2, GSTZ1, GSTK1, GSTT2B, TCEA1, SI

Caption: Anthocyanin biosynthetic pathway and expression of related genes during bract development in poinsettia varieties. (left) Differentially expressed genes (FDR ≤ 0.05) in the three stages of bract development are depicted by S1, S2 and S3 (Stages 1, 2 and 3, respectively) symbols next to the genes. Stages colored in red indicate a higher expression of the respective gene in the red poinsettia variety. Stages colored in blue indicate a higher expression of the respective gene in the white poinsettia variety. (right) Heatmap of the genes involved in each process of the pathway. Gene expression is represented by Log10(FPKM+ 1). FPKM = Fragments per kilobase per million. For gene abbreviations refer to Table
Paper: Hybrid de novo transcriptome assembly of poinsettia (Euphorbia pulcherrima Willd. Ex Klotsch) bracts. Vinicius Vilperte, et al. BMC Genomics. 2019;20:900. PMC6882326, F3
Pathway figure: Anthocyanin biosynthetic pathway and expression of related genes during bract development in poinsettia varieties
